References for The HP1 Holin (HP1 Holin) Family (TC 1.E.7)
==========================================================

Berkmen, M., M.J. Benedik, and U. Bläsi. (1997). The Serratia marcescens NucE protein functions as a holin in Escherichia coli. J. Bacteriol. 179: 6522-6524.
Jin, S., Y. Chen, G.E. Christie and M.J. Benedik (1996). Regulation of the Serratia marcescens extracellular nuclease: positive control by a homolog of P2 Ogr encoded by a cryptic prophage. J. Mol. Biol. 256: 264-278.
Strych U., W. Dai, and M.J. Benedik (1999). The NucE and NucD lysis proteins are not essential for secretion of the Serratia marcescens extracellular nuclease. Microbiology 145: 1209-1216.